Relations of Homo sapiens PPDPFL in Comparative Toxicogenomics Database, through Pathway Commons

PPDPFL is affected by S-(1,2-dichlorovinyl)-L-cysteine [PMID 35811015]; aflatoxin B1 [PMID 20106945, 27153756]; benzo[a]pyrene [PMID 27901495]; butanal [PMID 26079696]; cyclosporin A [PMID 20106945]; malathion [PMID 37047231]; nickel atom [PMID 24768652, 25583101]; pentanal [PMID 26079696]; poly(amido amine) [PMID 23806026]; silicon dioxide [PMID 23806026]; sodium arsenite [PMID 29301061].